Type: protein
Organism: Homo sapiens

Targets:
1. [this protein] up-regulates the activity of CBLC by binding. PMID 34360976
2. [this protein] down-regulates the activity of EPHA2 by binding. PMID 25239188

Regulator: EPHB6
Identifier: O15197
Protein name: Ephrin type-B receptor 6